7,8-Dihydroxy-2H-1-benzopyran-2-one (cpd30767) in ModelSEED biochemistry

formula C9H6O4, charge 0, mass 178.144

Synonyms: 7,8-Dihydroxy-2H-chromen-2-one; 7,8-dihydroxycoumarin; Daphnetol; daphnetin

Consumed in:
- UDP-GLUCOSE + 7,8-Dihydroxy-2H-1-benzopyran-2-one <=> UDP + H+ + 3-O-beta-D-glucosyl-daphnetin (rxn37729, EC 2.4.1.91)
- UDP-glucose + 7,8-Dihydroxy-2H-1-benzopyran-2-one <=> UDP + H+ + 3-O-beta-D-glucosyl-daphnetin (rxn37730, EC 2.4.1.91)